trans-3-hydroxyhex-4-enoyl-coa (cpd16646) in ModelSEED biochemistry

Formed in:
- H2O + trans,trans-hex-2,4-enoyl-coa <=> trans-3-hydroxyhex-4-enoyl-coa (rxn12289)
Consumed in:
- NAD + trans-3-hydroxyhex-4-enoyl-coa <=> NADH + trans-3-oxohex-4-enoyl-coa (rxn12290)